PpGpp biosynthesis in Salmonella paratyphi A (strain AKU_12601)

Class: Purine metabolism

Sub-pathway: ppGpp from GTP
Step 2 of 2: Guanosine-5'-triphosphate,3'-diphosphate pyrophosphatase, gene gppA (SSPA3499), UniProt B5BIS8, EC 3.6.1.40
  guanosine 3'-diphosphate 5'-triphosphate + H2O = guanosine 3',5'-bis(diphosphate) + phosphate + H(+) [RHEA:13073]
  Function: Catalyzes the conversion of pppGpp to ppGpp. Guanosine pentaphosphate (pppGpp) is a cytoplasmic signaling molecule which together with ppGpp controls the 'stringent response', an adaptive process that allows bacteria to respond to amino acid starvation, resulting in the coordinated regulation of numerous cellular activities.
  Evidence for the pathway: by sequence model
